Relations of Homo sapiens COMMD1 in Comparative Toxicogenomics Database, through Pathway Commons
Gene-to-gene relations here were derived automatically, often by joining two papers through a shared chemical. They need not mean that one gene acts on the other.

COMMD1 changes the state of HIF1A; RELA [PMID 23401744].
COMMD1 controls expression of BCL2 [PMID 23401744].
COMMD1 has its expression controlled by INS [PMID 28628672]; NOG [PMID 27188386].
COMMD1 has its state changed by ADRA1A [PMID 18940794, 19419905]; AQP7 [PMID 11972053, 32406909]; AQP9 [PMID 11972053, 19341753, 32406909]; ARF6 [PMID 16280360, 18940794]; AS3MT [PMID 28537708, 32406909]; CTSL [PMID 23968587, 32406909]; F2 [PMID 16051184, 18940794]; GSTO1 [PMID 16930657, 32406909]; PNP [PMID 12928150, 19248796, 32406909]; SLCO1B1 [PMID 16479312, 32406909].
COMMD1 is affected by 2,2',4,4'-Tetrabromodiphenyl ether [PMID 31675489]; 2,4,6-tribromophenol [PMID 31675489]; 2,4-dibromophenyl 2,4,6-tribromophenyl ether [PMID 31675489]; 3,3',5,5'-tetrabromobisphenol A [PMID 31675489]; 3-isobutyl-1-methyl-7H-xanthine [PMID 28628672]; 4,4'-sulfonyldiphenol [PMID 31601247, 34186270]; 4-(N-nitrosomethylamino)-1-(3-pyridyl)butan-1-one [PMID 19038236]; Bisphenol B [PMID 34186270]; N-Nitrosopyrrolidine [PMID 32234424]; N-benzyloxycarbonyl-L-leucyl-L-leucyl-L-leucinal [PMID 23401744]; O-methyleugenol [PMID 32234424]; aflatoxin B1 [PMID 19770486, 22100608, 30157460]; aristolochic acid A [PMID 33212167]; arsenite(3-) [PMID 32406909]; auramine O [PMID 28722353]; benzo[a]pyrene [PMID 19770486, 20064835, 20106945, 21632981, 21715664, 26238291]; benzo[a]pyrene diol epoxide I [PMID 26238291]; bisphenol A [PMID 31601247, 31675489, 34186270]; bisphenol F [PMID 28628672]; cadmium atom [PMID 35301059]; copper(II) chloride [PMID 17211630, 24691167]; copper(II) sulfate [PMID 19549813]; cyclosporin A [PMID 25562108]; decabromodiphenyl ether [PMID 31675489]; dexamethasone [PMID 28628672].
COMMD1 is affected by diuron [PMID 35967413]; dorsomorphin [PMID 27188386]; doxorubicin [PMID 29803840]; fulvestrant [PMID 31601247]; hydralazine [PMID 17183730]; indometacin [PMID 28628672]; isobutanol [PMID 29432896]; quercetin [PMID 21632981]; sunitinib [PMID 31533062]; tanespimycin [PMID 19802386]; valproic acid [PMID 17183730, 17292431, 23179753, 25979313, 26272509, 27188386 and 1 more].
COMMD1 is in a complex with G3BP1; SOD1.